Pathway: 7,8-dihydroneopterin triphosphate biosynthesis
Organism: Salmonella heidelberg (strain SL476)

Class: Cofactor biosynthesis

Sub-pathway: 7,8-dihydroneopterin triphosphate from GTP
Step 1 of 1: GTP cyclohydrolase 1, gene folE (SeHA_C2428), UniProt B4TAL5, EC 3.5.4.16
  GTP + H2O = 7,8-dihydroneopterin 3'-triphosphate + formate + H(+) [RHEA:17473]
  Evidence for the pathway: by sequence model
